Organism: Homo sapiens
Source: HPA subcellular, additional location

Members (2):
- HELB, HIVEP1

Category: Cytosol;Mitochondria;Nuclear bodies